# NsrR regulon

Organism: Yersinia pestis KIM
Source: RegPrecise 3
Regulator type: Transcription factor
Regulation mode: repressor
Size: 5 genes in 4 operons
Method: comparative genomics reconstruction; positions are relative to the first gene's start codon

Regulated operons:
- hmp. Site: GATGCATTTAAAATACATG at -58 (score 6.1). Genes: hmp (y1321): Flavohemoprotein (Hemoglobin-like protein) (Flavohemoglobin) (Nitric oxide dioxygenase) (EC 1.14.12.17).
- hcp-hcr. Sites: ATTGCATTAAAAATACCTT at -90 (score 4.7); CACGCATTACAAATACAAC at -38 (score 5.3). Genes: hcp (y2819): Hydroxylamine reductase (EC 1.7.-.-); hcr (y2820): NADH oxidoreductase hcr (EC 1.-.-.-).
- tehB. Site: GTTGCATATAAAATGCATC at -44 (score 5.9). Genes: tehB (y2361): Tellurite resistance protein TehB.
- dnrN. Sites: CATGCATTTATTATGCATG at -77 (score 5.1); GGTGTATAATAAATACATG at -53 (score 4.8). Genes: dnrN (y0652): Nitric oxide-dependent regulator DnrN or NorA.

Biological process: Nitrosative stress response
Effector: Nitric oxide
Regulator family: Rrf2
Regulator locus tag: y0636
Regulog: NsrR - Enterobacteriales
